Signed pathway graph from Reactome. Organism: Homo sapiens.

Slit2:Glypican-1 is a complex of Glypican-1:HSPG, SLIT2
Robo1:Slit2:Glypican-1 is a complex of ROBO1, Slit2:Glypican-1
Glypican-1:Slit2:Robo1:Ena/Vasp proteins is a complex of Robo1:Slit2:Glypican-1, Ena/Vasp proteins
Glypican-1:Slit2:Robo1:Ena/Vasp proteins activates or gives rise to (+) Glypican-1:Slit2:Robo1:Ena/Vasp:Profilin

Genes (2): ROBO1, SLIT2

Pathway: Signaling by Robo receptor